Pathway: phospholipid metabolism
Organism: Campylobacter hominis (strain ATCC BAA-381 / DSM 21671 / CCUG 45161 / LMG 19568 / NCTC 13146 / CH001A)

Class: Lipid metabolism

Member: Phosphate acyltransferase, gene plsX (CHAB381_1491), UniProt A7I3D5, EC 2.3.1.274
  a fatty acyl-[ACP] + phosphate = an acyl phosphate + holo-[ACP] [RHEA:42292]
  Location: Cytoplasm
  Function: Catalyzes the reversible formation of acyl-phosphate (acyl-PO(4)) from acyl-[acyl-carrier-protein] (acyl-ACP). This enzyme utilizes acyl-ACP as fatty acyl donor, but not acyl-CoA.
  Evidence for the pathway: by sequence model
